PRRX1-UCHL1 complex
Homo sapiens, CORUM

Cell line: HELA cells
Purification: coimmunoprecipitation
Reference: PMID 29339092

Subunits (2):
- PRRX1 (paired related homeobox 1): Paired mesoderm homeobox protein 1
- UCHL1 (ubiquitin C-terminal hydrolase L1): Ubiquitin carboxyl-terminal hydrolase isozyme L1
